ArgR regulon
Edwardsiella tarda EIB202, RegPrecise 3

Biological process: Arginine biosynthesis; Arginine degradation
Effector: Arginine
Regulator family: ArgR
Regulator locus tag: ETAE_0384
Regulog: ArgR - Enterobacteriales
Regulator type: Transcription factor
Regulation mode: repressor
Size: 18 genes in 10 operons
Method: comparative genomics reconstruction; positions are relative to the first gene's start codon

Regulated operons:
Operon artJ
  Sites: AAAATATATTTATACATA at -168 (score 3.8); ATTGCATAACAATTCACT at -147 (score 5)
  artJ (ETAE_2234): arginine ABC transporter, substrate-binding protein
Operon argA
  Sites: GCAGAATAAAAATACAGA at 100 (score 3.9); AGCGAATAGATATTCACA at 121 (score 4.4)
  argA (ETAE_0713): N-alpha-acetylglutamate synthase
Operon argF
  Sites: AATGAATTTTAATACACA at -71 (score 5); TGTGAATACAAATTCATC at -50 (score 4.4)
  argF (ETAE_3111): ornithine carbamoyltransferase
Operon argR
  Site: ATTGCATAAAAATTCACG at -61 (score 4.9)
  argR (ETAE_0384): arginine repressor
Operon gltB-gltD
  Sites: TCTGTATCAAAATTCACT at -584 (score 4.3); AGTGACTTTAAATTCATT at -563 (score 4.8)
  gltB (ETAE_0527): glutamate synthase, large subunit
  gltD (ETAE_0526): glutamate synthase, small subunit
Operon carA-carB
  Site: TCTGAATTAATATGCATA at -128 (score 5)
  carA (ETAE_0593): carbamoyl-phosphate synthase small subunit
  carB (ETAE_0594): carbamoyl-phosphate synthase large subunit
Operon artP-artI-artQ-artM
  Site: ATTGCATAGTTATTCTGA at -17 (score 4.4)
  artP (ETAE_2230): arginine ABC transporter, ATP-binding protein
  artI (ETAE_2231): arginine ABC transporter, substrate-binding protein
  artQ (ETAE_2232): arginine ABC transporter, permease protein
  artM (ETAE_2233): arginine ABC transporter, permease protein
Operon argC-argB-argG-argH
  Sites: TATCAATATTCATGCAAT at -178 (score 4.3); TATGAATAAAAATACAAT at -157 (score 5.2)
  argC (ETAE_3482): N-acetyl-gamma-glutamyl-phosphate reductase
  argB (ETAE_3481): acetylglutamate kinase
  argG (ETAE_3480): argininosuccinate synthase
  argH (ETAE_3479): hypothetical protein
Operon argE
  Sites: ATTGTATTTTTATTCATA at -64 (score 5.2); ATTGCATGAATATTGATA at -43 (score 4.3)
  argE (ETAE_3483): acetylornithine deacetylase
Operon argD
  Sites: ATTGATTTATTATTCATA at -73 (score 4.9); TATGATTATAAAATCACT at -52 (score 4.4)
  argD (ETAE_3247): acetylornithine/succinyldiaminopimelate aminotransferase
